Reaction: spheroidene + O2 = spheroiden-2-one + H2O
Mass and charge balanced.
Compounds:
- spheroidene (MNXM2433; chebi:35330), C41H60O, charge 0, SMILES COC(C)(C)C/C=C/C(C)=C/C=C/C(C)=C/C=C/C(C)=C/C=C/C=C(C)/C=C/C=C(\C)CC/C=C(\C)CCC=C(C)C
- O2 (MNXM735438; chebi:15379), O2, charge 0, SMILES O=O
- spheroiden-2-one (MNXM6437; chebi:62480), C41H58O2, charge 0, SMILES COC(C)(C)C(=O)/C=C/C(C)=C/C=C/C(C)=C/C=C/C(C)=C/C=C/C=C(C)/C=C/C=C(\C)CC/C=C(\C)CCC=C(C)C
- H2O (WATER; mnx:WATER), H2O, charge 0, SMILES [H]O[H]

The same reaction in each source database:
- ModelSEED: O2 + Spheroidene = H2O + Spheroidenone

Names: R07537
EC numbers: 1.-.-.-
Source identifiers: ModelSEED rxn07368
MetaNetX MNXR135587
